Left side:
- a 2-hydroxy-fatty acyl-CoA [2-hydroxy-fatty acyl-CoA(4−)]: CHEBI:157766; formula C23H33N7O18P3SR, charge -4; SMILES *C(O)C(=O)SCCNC(=O)CCNC(=O)[C@H](O)C(C)(C)COP(=O)([O-])OP(=O)([O-])OC[C@H]1O[C@@H](n2cnc3c(N)ncnc32)[C@H](O)[C@@H]1OP(=O)([O-])[O-]
- sphinganine [sphinganine(1+)]: CHEBI:57817; formula C18H40NO2, charge 1; SMILES CCCCCCCCCCCCCCC[C@@H](O)[C@@H]([NH3+])CO
Right side:
- an N-(2-hydroxyacyl)-sphinganine [N-(2-hydroxyacyl)sphinganine]: CHEBI:83247; formula C20H40NO4R, charge 0; SMILES *C(O)C(=O)N[C@@H](CO)[C@H](O)CCCCCCCCCCCCCCC
- CoA [coenzyme A(4−)]: CHEBI:57287; formula C21H32N7O16P3S, charge -4; SMILES CC(C)(COP(=O)([O-])OP(=O)([O-])OC[C@H]1O[C@@H](n2cnc3c(N)ncnc32)[C@H](O)[C@@H]1OP(=O)([O-])[O-])[C@@H](O)C(=O)NCCC(=O)NCCS
- H(+) [hydron]: CHEBI:15378; formula H, charge 1; SMILES [H+]
Reaction SMILES (left to right): *C(O)C(=O)SCCNC(=O)CCNC(=O)[C@H](O)C(C)(C)COP(=O)([O-])OP(=O)([O-])OC[C@H]1O[C@@H](N2C=NC3=C2N=CN=C3N)[C@H](O)[C@@H]1OP(=O)([O-])[O-].CCCCCCCCCCCCCCC[C@@H](O)[C@@H]([NH3+])CO>>*C(O)C(=O)N[C@@H](CO)[C@H](O)CCCCCCCCCCCCCCC.CC(C)(COP(=O)([O-])OP(=O)([O-])OC[C@H]1O[C@@H](N2C=NC3=C2N=CN=C3N)[C@H](O)[C@@H]1OP(=O)([O-])[O-])[C@@H](O)C(=O)NCCC(=O)NCCS.[H+]
Status: approved, chemically balanced.

Literature: PMID:18541923

These participants make up RHEA:80859: a 2-hydroxy-fatty acyl-CoA + sphinganine = an N-(2-hydroxyacyl)-sphinganine + CoA + H(+)
Specific form of: sphinganine + a fatty acyl-CoA = an N-acylsphinganine + CoA + H(+) (RHEA:34735)
General form of 6 reaction(s):
- 2-hydroxyhexacosanoyl-CoA + sphinganine = N-(2-hydroxyhexacosanoyl)-sphinganine + CoA + H(+) (RHEA:33491)
- 2-hydroxyoctadecanoyl-CoA + sphinganine = N-(2-hydroxyoctadecanoyl)-sphinganine + CoA + H(+) (RHEA:36615)
- 2-hydroxydocosanoyl-CoA + sphinganine = N-(2-hydroxydocosanoyl)-sphinganine + CoA + H(+) (RHEA:36619)
- 2-hydroxytetracosanoyl-CoA + sphinganine = N-(2-hydroxytetracosanoyl)-sphinganine + CoA + H(+) (RHEA:36627)
- 2-hydroxyhexadecanoyl-CoA + sphinganine = N-(2-hydroxyhexadecanoyl)-sphinganine + CoA + H(+) (RHEA:36647)
- 2-hydroxytetracosenoyl-CoA + sphinganine = N-(2-hydroxytetracosenoyl)-sphinganine + CoA + H(+) (RHEA:36767)
